Pathway figure: Inhibitory effects of butein on cell proliferation and TNF-Alpha-induced CCL2 release in racially different triple negative breast cancer cells
Paper: The inhibitory effects of butein on cell proliferation and TNF-α-induced CCL2 release in racially different triple negative breast cancer cells. Patricia Mendonca, et al. PLoS One. 2019;14(10):e0215269. PMC6821048, Fig 7
Candidate Homo sapiens genes, from OCR of the figure and alias matching: FADD, TRAF2, CASP10, CASP8, CASP7, CASP3, IKBKE, TRADD

Caption: The diagram shows butein inhibitory effect in TNF-α-stimulated CCL2 expression at mRNA and protein level, attenuating IKBKE expression as a possible molecular mechanism in Caucasian cells; in addition to a possible signaling pathway for butein apoptotic effects in MDA-MB-231 and MDA-MB-468 TNBC cells.
